# Cornelia De Lange Syndrome
Organism: Homo sapiens
Source: DisGeNet, disease

Members (8):
- BRD4, HDAC8, KMT2A, NIPBL, RAD21, SETD5, SMC1A, SMC3